GCK: pathway-derived functional interactions
Reactome functional interaction network. Organism: Homo sapiens.

- GCK acts on [activation] MAP3K1, MAP3K2, MAP3K3, MAP3K8.
- GCK is acted on by [catalysis] AAAS, NDC1, NUP107, NUP133, NUP153, NUP155, NUP160, NUP188, NUP205, NUP210, NUP214, NUP35, NUP37, NUP42, NUP43, NUP50, NUP54, NUP58, NUP62, NUP85, NUP88, NUP93, NUP98, POM121, POM121C, RAE1, RANBP2, SEC13, SEH1L, TPR.
- GCK is functionally linked, without direction, to [same complex, shared input] GCKR.